Ortholog: TetR/AcrR family transcriptional regulator, mce3 operon repressor
KEGG ortholog K27107
Symbol: mce3R

Functional classification:
* KEGG Orthology (KO) > Brite Hierarchies > Protein families: genetic information processing > Transcription factors
* Transcription factors > Prokaryotic type > Helix-turn-helix > TetR/AcrR family

Genes in model organisms:
* Mycobacterium tuberculosis H37Rv: mce3R

Cross-references:
* COG: COG1309

References:
* Santangelo MP et al. Mce3R, a TetR-type transcriptional repressor, controls the expression of a regulon involved in lipid metabolism in Mycobacterium tuberculosis. Microbiology (Reading) 155:2245-2255 (2009) PMID:19389781
